5-phospho-alpha-D-ribose 1-diphosphate biosynthesis in Bordetella pertussis (strain Tohama I / ATCC BAA-589 / NCTC 13251)

Class: Metabolic intermediate biosynthesis

Sub-pathway: 5-phospho-alpha-D-ribose 1-diphosphate from D-ribose 5-phosphate (route I)
Step 1 of 1: Ribose-phosphate pyrophosphokinase, gene prs (BP3125), UniProt Q7VUH1, EC 2.7.6.1
  D-ribose 5-phosphate + ATP = 5-phospho-alpha-D-ribose 1-diphosphate + AMP + H(+) [RHEA:15609]
  Cofactors: Mg(2+)
  Location: Cytoplasm
  Function: Involved in the biosynthesis of the central metabolite phospho-alpha-D-ribosyl-1-pyrophosphate (PRPP) via the transfer of pyrophosphoryl group from ATP to 1-hydroxyl of ribose-5-phosphate (Rib-5-P).
  Evidence for the pathway: by sequence model
